Pathway figure: Structure of Escherichia coli Ribose-5-Phosphate Isomerase: A Ubiquitous Enzyme of the Pentose Phosphate Pathway and the Calvin Cycle
Paper: Structure of Escherichia coli Ribose-5-Phosphate Isomerase: A Ubiquitous Enzyme of the Pentose Phosphate Pathway and the Calvin Cycle. Rong-guang Zhang, et al. Structure. ;11(1):31-42. PMC2792023, F1

Caption: The expected catalytic acids and bases are placed with respect to the substrates, products, and intermediates. Carbon atoms of the sugars are numbered.
